DIDO1: innate immunity interactions
Curated in InnateDB. Organism: Homo sapiens.

STAT5B interacts with DIDO1 (physical association; DIDO1 dna). chromatin immunoprecipitation array, CD4-positive, alpha-beta T cell, peripheral blood, PMID 24497979